Candidate Homo sapiens genes, from OCR of the figure and alias matching: LDLR, NPC1L1, ABCG8, ABCG5

Caption: A. In enterocytes, the trafficking pathways of cholesterol are multiple: cholesterol intake from micelles via NPC1L1 (pathway I); cholesterol synthesis via HMG-CoA reductase (pathway II); plasma LDL uptake with LDL receptor (LDL R; pathway III); plasma HDL uptake with SR-BI (pathway IV); Cholesteryl ester (CE) formation via ACAT and efflux via chylomicrons (pathway V); and free cholesterol (FC) efflux via ABCG5/8 (pathway VI). B. Schematic representation of C. parvum-infected cells showing hypothetical pathways of cholesterol that could be diverted by the parasite. Source I is micellar cholesterol (MC); source II is cholesterol synthesized de novo on host ER (ER-C); and sources III and IV are exogenous cholesterol derived from plasma LDL or HDL, respectively. hPM, host plasma membrane; FO, feeder organelle.
Paper: Cryptosporidium parvum scavenges LDL-derived cholesterol and micellar cholesterol internalized into enterocytes. Karen Ehrenman, et al. Cell Microbiol. ;15(7):1182-1197. PMC3644335, F2
Pathway figure: Cryptosporidium parvum scavenges LDL-derived cholesterol and micellar cholesterol internalized into enterocytes
